UDPglucuronate (cpd00144) in ModelSEED biochemistry

formula C15H19N2O18P2, charge -3, mass 577.0; SMILES O=C([O-])[C@H]1O[C@H](OP(=O)([O-])OP(=O)([O-])OC[C@H]2O[C@@H](n3ccc(=O)[nH]c3=O)[C@H](O)[C@@H]2O)[C@H](O)[C@@H](O)[C@@H]1O; InChIKey HDYANYHVCAPMJV-LXQIFKJMSA-K

Synonyms: (UDP-GlcA)1; UDP-D-glucuronate; UDP-D-glucuronic acid; UDP-GlcA; UDP-alpha-D-glucuronate; UDP-alpha-D-glucuronate trianion; UDP-glucuronate; UDP-glucuronic acid

KEGG C00167, G10612; MetaCyc UDP-GLUCURONATE; ChEBI 58052; BiGG udpglcur

Formed in:
- H2O + 2 NAD + UDP-glucose <=> 2 NADH + 3 H+ + UDPglucuronate (rxn00211, EC 1.1.1.22)
- UTP + H+ + 1-Phospho-alpha-D-glucuronate <=> PPi + UDPglucuronate (rxn01005, EC 2.7.7.44)
- UTP + D-Glucuronate 1-phosphate <=> PPi + UDPglucuronate (rxn01006)
- UDP [inside] + Hyaluronate [inside] => UDP-N-acetylglucosamine [inside] + UDPglucuronate [outside] (rxn06899, EC 2.4.1.212)
- UDPglucuronate [inside] <=> UDPglucuronate [outside] (rxn09352)
- H2O + 2 NAD + UDP-GLUCOSE <=> 2 NADH + 3 H+ + UDPglucuronate (rxn27418, EC 1.1.1.22)
- 2 NAD + UDP-glucose => 2 NADH + UDPglucuronate (rxn31099)
- H2O + NAD + UDP-glucose => NADH + 4 H+ + UDPglucuronate (rxn31394)
- 2 UDP + 2 H+ => UDPglucuronate + UDP-xylose (rxn44162)
- UDP + 2 H+ + candesartan O-beta-D-glucuronoside => UDPglucuronate + Candesartan (rxn55521)
Consumed in:
- H+ + UDPglucuronate => CO2 + UDP-xylose (rxn01007, EC 4.1.1.35)
- UDPglucuronate <=> UDPgalacturonate (rxn01008, EC 5.1.3.6)
- H+ + UDPglucuronate <=> CO2 + UDP-apiose (rxn01009, EC 4.1.1.-)
- UDPglucuronate <=> UDP-L-iduronate (rxn01010, EC 5.1.3.12)
- UDPglucuronate + Estrone => UDP + H+ + Estrone glucuronide (rxn01697, EC 2.4.1.17)
- 2 UDPglucuronate + Bilirubin <=> 2 UDP + Bilirubin-bisglucuronoside (rxn01721, EC 2.4.1.17)
- UDPglucuronate + Androsterone <=> UDP + H+ + Androsterone glucuronide (rxn01795, EC 2.4.1.17)
- UDPglucuronate + Testosterone <=> UDP + H+ + Testosterone glucuronide (rxn01812, EC 2.4.1.17)
- UDPglucuronate + Tretin M <=> UDP + Retinoyl glucuronide (rxn02078, EC 2.4.1.17)
- UDPglucuronate + Estradiol => UDP + H+ + Estradiol-17beta 3-glucuronide (rxn02217, EC 2.4.1.17)
- UDPglucuronate + Luteolin <=> UDP + Luteolin 7-O-glucuronide (rxn02563, EC 2.4.1.189)
- UDPglucuronate + Etiocholan-3alpha-ol-17-one <=> UDP + H+ + Etiocholan-3alpha-ol-17-one 3-glucuronide (rxn03024, EC 2.4.1.17)
- UDPglucuronate + 2-Methoxyestrone => UDP + H+ + 2-Methoxyestrone 3-glucuronide (rxn03025, EC 2.4.1.17)
- UDPglucuronate + 2-Methoxyestradiol-17beta => UDP + H+ + 2-Methoxy-estradiol-17beta 3-glucuronide (rxn03026, EC 2.4.1.17)
- UDPglucuronate + Estriol <=> UDP + H+ + 16-Glucuronide-estriol (rxn03202, EC 2.4.1.17)
- UDPglucuronate + Luteolin 7-O-glucuronide <=> UDP + H+ + Luteolin 7-O-beta-D-diglucuronide (rxn04642, EC 2.4.1.190)
- UDPglucuronate + Luteolin 7-O-beta-D-diglucuronide => UDP + H+ + Luteolin 7-O-[beta-D-glucuronosyl-(1->2)-beta-D-glucuronide]-4'-O-beta-D- glucuronide (rxn04643, EC 2.4.1.191)
- UDPglucuronate + Trichloroethanol <=> UDP + H+ + Urochloralic acid (rxn04909, EC 2.4.1.17)
- UDPglucuronate + A <=> UDP + Glucuronide (rxn05992, EC 2.4.1.17)
- UDPglucuronate + 3-beta-D-Galactosyl-4-beta-D-galactosyl-O-beta-D-xylosylprotein <=> UDP + H+ + beta-D-Glucuronyl-1,3-D-galactosylproteoglycan (rxn06743, EC 2.4.1.135)
- UDPglucuronate + N-Acetyl-alpha-D-glucosaminyl-(1->4)-beta-D-glucuronosylproteoglycan <=> UDP + H+ + beta-D-Glucuronosyl-(1->4)-N-acetyl-alpha-D-glucosaminyl-(1->4)- beta-D-glucuronosylproteoglycan (rxn07240, EC 2.4.1.225)
- UDPglucuronate + N-Acetyl-beta-D-galactosaminyl-(1->4)-beta-D- glucuronosylproteoglycan <=> UDP + H+ + beta-D-Glucuronosyl-(1->3)-N-acetyl-beta-D-galactosaminyl-(1->4)- beta-D-glucuronosylproteoglycan (rxn07241, EC 2.4.1.226)
- NAD + UDPglucuronate <=> NADH + CO2 + UDP-L-Ara4O (rxn07473, EC 1.1.1.305)
- UDPglucuronate + Cyanidin-3-(6'-malonylglucoside) <=> UDP + H+ + Cyanidin-3-O-(6''-O-malonyl-2''-O-glucuronyl)glucoside (rxn07722, EC 2.4.1.-)
- NAD + UDPglucuronate <=> NADH + CO2 + UDP-4-keto-pyranose (rxn09351)
- H2O + UDPglucuronate <=> H+ + UMP + D-Glucuronate 1-phosphate (rxn09355, EC 3.6.1.45)
- 45 UDPglucuronate + 45 UDP-N-acetyl-D-galactosamine <=> 45 UDP + 45 H+ + 45 UMP + teichuronic acid (GlcA+GalNac, 45 repeating unit) (rxn09996)
- UDPglucuronate + SN-38 => UDP + H+ + SN-38G (rxn11787, EC 2.4.1.17)
- UDPglucuronate + Codeine <=> UDP + H+ + Codeine-6-glucuronide (rxn11789, EC 2.4.1.17)
- UDPglucuronate + Morphine <=> UDP + H+ + Morphine-3-glucuronide (rxn11790, EC 2.4.1.17)
- UDPglucuronate + Morphine <=> UDP + H+ + Morphine-6-glucuronide (rxn11791, EC 2.4.1.17)
- UDPglucuronate + Betanin <=> UDP + H+ + Amaranthin (rxn13970, EC 2.4.1.-)
- UDPglucuronate + ROH <=> UDP + H+ + Glucuronide (rxn14014, EC 2.4.1.17)
- H2O + UDPglucuronate => UDP + H+ + Glucuronate (rxn14144, EC 2.4.1.17, 3.2.1.-)
- UDPglucuronate + cyclo-Dopa 5-O-glucoside <=> UDP + H+ + cyclo-Dopa-glucuronylglucoside (rxn14206, EC 2.4.1.-)
- H2O + UDP-N-acetylglucosamine + UDPglucuronate => 2 UDP + 2 H+ + Hyaluronate (rxn15538, EC 2.4.1.212)
- H2O + UDPglucuronate => UDP + H+ + beta-D-Glucuronic acid (rxn15770, EC 2.4.1.17, 3.2.1.-)
- UDPglucuronate + 4-(Methylnitrosamino)-1-(3-pyridyl)-1-butanol <=> UDP + H+ + 4-(Methylnitrosamino)-1-(3-pyridyl)-1-butanol glucuronide (rxn16263, EC 2.4.1.17)
- UDPglucuronate + 4-(Methylnitrosamino)-1-(3-pyridyl)-1-butanol <=> UDP + NNAL-N-glucuronide (rxn16264, EC 2.4.1.17)
- UDPglucuronate + Aglycon <=> UDP + Acceptor beta-D-glucuronoside (rxn16265, EC 2.4.1.17)
- UDPglucuronate + Baicalein <=> UDP + H+ + Baicalin (rxn16370, EC 2.4.1.253)
- UDPglucuronate + Cyanidin 3-O-glucoside <=> UDP + H+ + Cyanidin 3-O-(2-O-beta-D-glucuronosyl)-beta-D-glucoside (rxn16479, EC 2.4.1.254)
- UDPglucuronate + Soyasapogenol B <=> UDP + H+ + Soyasapogenol B 3-O-D-glucuronide (rxn16480, EC 2.4.1.262)
- UDPglucuronate + D-Man-alpha-(1->3)-D-Glc-beta-(1->4)-D-Glc-alpha-1-diphospho-ditrans,octacis-undecaprenol <=> UDP + H+ + D-GlcA-beta-(1->2)-D-Man-alpha-(1->3)-D-Glc-beta-(1->4)-D-Glc-alpha-1-diphospho-ditrans,octacis-undecaprenol (rxn16580, EC 2.4.1.264)
- UDPglucuronate + Gal-Gal-Xyl-Proteins <=> UDP + H+ + GlcA-Gal-Gal-Xyl-Proteins (rxn17515, EC 2.4.1.135)
- UDPglucuronate + Hyaluronan-NAc-glucosaminide <=> UDP + Hyaluronan-glucuronate-terminal (rxn17565, EC 2.4.1.212)
- UDPglucuronate + Heparan-NAc-glucosaminide <=> UDP + Heparan-glucuronate-terminal (rxn17575, EC 2.4.1.225)
- UDPglucuronate + GalNAc-chondroitin-dermatan <=> UDP + CPD-8592 (rxn17577, EC 2.4.1.226)
- UDPglucuronate + 3,3',5,5'-tetraiodo-L-thyronine => UDP + H+ + L-thyroxine phenolic beta-D-glucuronide (rxn20964, EC 2.4.1.17)
- UDPglucuronate + T3 => UDP + H+ + 3,5,3'-triiodo-L-thyronine phenolic beta-D-glucuronide (rxn20965, EC 2.4.1.17)
- UDPglucuronate + 3,3',5,5'-tetraiodo-L-thyronine <=> UDP + H+ + L-thyroxine acyl beta-D-glucuronide (rxn20966, EC 2.4.1.17)
- UDPglucuronate + T3 <=> UDP + H+ + 3,5,3'-triiodo-L-thyronine acyl beta-D-glucuronide (rxn20967, EC 2.4.1.17)
- UDPglucuronate + TA4 => UDP + H+ + tetraiodothyroacetate ether glucuronide (rxn20975, EC 2.4.1.17)
- UDPglucuronate + TA4 <=> UDP + tetraiodothyroacetate ester glucuronide (rxn20977, EC 2.4.1.17)
- UDPglucuronate + 3,3',5-triiodothyroacetate <=> UDP + triiodothyroacetate ester glucuronide (rxn20979, EC 2.4.1.17)
- UDPglucuronate + 3,3',5-triiodothyroacetate => UDP + H+ + triiodothyroacetate ether glucuronide (rxn20981, EC 2.4.1.17)
- UDPglucuronate + 1H-indole-3-ethanol, 5-hydroxy- => UDP + H+ + 5-hydroxytryptophol glucuronide (rxn21120, EC 2.4.1.17)
- UDPglucuronate + N-Acetylserotonin => UDP + H+ + N-acetyl-5-hydroxytryptamine glucuronide (rxn21361, EC 2.4.1.17)
- UDPglucuronate + Cyanidin 3-O-glucoside <=> UDP + H+ + cyanidin 3-O-beta-(2-O-beta-D-glucuronosyl)-beta-D-glucoside (rxn22112, EC 2.4.1.254)
- UDPglucuronate + D-Man-alpha-(1,3)-D-Glc-beta-(1,4)-Glc-alpha-1-diphosphoundecaprenol <=> UDP + H+ + GlcA-beta-(1,2)-D-Man-alpha-(1,3)-D-Glc-beta-(1,4)-Glc-alpha-1-diphosphoundecaprenol (rxn22137, EC 2.4.1.264)
- UDPglucuronate + Soyasapogenol B <=> UDP + H+ + soyasapogenol B-3-O-beta-glucuronide (rxn24603, EC 2.4.1.262)
- UDPglucuronate + Caryophyllin <=> UDP + H+ + Oleanoic acid 3-O-glucuronide (rxn25286, EC 2.4.1.17)
- UDPglucuronate + 1-4-beta-Xylan <=> UDP + Glucuronoxylans (rxn25366, EC 2.4.1.-)
- H2O + UDPglucuronate <=> UDP + H+ + GLUCURONATE (rxn26730, EC 3.2.1.-)
- UDPglucuronate + trans-3'-hydroxycotinine <=> UDP + H+ + trans-3-hydroxycotinine-glucuronide (rxn26817, EC 2.4.1.17)
- UDPglucuronate + cotinine <=> UDP + cotinine-glucuronide (rxn26824, EC 2.4.1.17)
- UDPglucuronate + Nicotine <=> UDP + H+ + nicotine-glucuronide (rxn26998, EC 2.4.1.17)
- UDPglucuronate + Non-Glucur-Glucuronoside-Acceptors <=> UDP + Glucuronosylated-Glucuronoside-Acceptors (rxn27411, EC 2.4.1.17)
- UDP-galactose + UDPglucuronate + GUANOSINE_DIPHOSPHATE_FUCOSE + UDP-GLUCOSE <=> colanic acid (rxn28712)
- UDPglucuronate + (Gal)2(Xyl)1(Ser)1 <=> UDP + (Gal)2(GlcA)1(Xyl)1(Ser)1 (rxn39537)
- UDPglucuronate + (Gal)2(GalNAc)1(GlcA)1(Xyl)1(Ser)1 <=> UDP + (Gal)2(GalNAc)1(GlcA)2(Xyl)1(Ser)1 (rxn39540)
- UDPglucuronate + (Gal)2(GalNAc)2(GlcA)2(Xyl)1(Ser)1 <=> UDP + (Gal)2(GalNAc)2(GlcA)3(Xyl)1 (rxn39542)
- UDPglucuronate + (Gal)2(GlcA)1(GlcNAc)1(Xyl)1(Ser)1 <=> UDP + (Gal)2(GlcA)2(GlcNAc)1(Xyl)1(Ser)1 (rxn39544)
- UDPglucuronate + (Gal)2(GlcA)2(GlcNAc)2(Xyl)1(Ser)1 <=> UDP + (Gal)2(GlcA)3(GlcNAc)2(Xyl)1(Ser)1 (rxn40030)
- UDPglucuronate + Bilirubin <=> UDP + C8-beta-glucuronosyl-bilirubin-IX alpha (rxn40696, EC 2.4.1.17)
- UDPglucuronate + beta-D-glucosyl-(C55 omega-saturated dolichyl phosphate) <=> UDP + H+ + beta-D-GlcA-(1->4)-beta-D-Glc-DolP (rxn41083, EC 2.4.1.356)
- UDPglucuronate + beta-D-GlcA-(1->4)-beta-D-Glc-DolP <=> UDP + H+ + beta-D-GlcA-(1->4)-beta-D-GlcA-(1->4)-beta-D-Glc-DolP (rxn41290)
- UDPglucuronate + Cytosine <=> UDP + H+ + cytosyl-beta-D-glucuronate (rxn41538)
- UDPglucuronate + XylGlcAXylRbo5Px2GalNAcGlucNAcMan6PR <=> UDP + H+ (rxn41757)
- UDPglucuronate + glucosyl-(heptosyl)3-Kdo2-lipid A-phosphate <=> UDP + H+ + glucosyl-(heptosyl)3-glucosyluronate-Kdo2-lipid A-phosphate (rxn42235)
- UDPglucuronate + Bilirubin <=> UDP + Bilirubin-glucuronoside (rxn43079)
- UDPglucuronate + N-acetyl-alpha-D-galactosaminyl-(1->6)-N-acetyl-alpha-D-galactosaminyl-diphospho-ditrans,octacis-undecaprenol <=> UDP + H+ + beta-D-GlcA-(1->3)-alpha-D-GalNAc-(1->6)-alpha-D-GalNAc-diphospho-ditrans,octacis-undecaprenol (rxn43267)
- UDPglucuronate + 3,8-dihydroxy-urolithin => UDP + H+ + urolithin A 8-O-glucuronide (rxn43603)
- UDPglucuronate + GlcNAc-GlcA-Gal-Gal-Xyl-Protein <=> UDP + H+ (rxn43750, EC 2.4.1.225)
- UDPglucuronate + Gal-Gal-Xyl-Proteins <=> UDP + H+ (rxn43956, EC 2.4.1.135)
- UDPglucuronate + Xyl-Rbo5P-Rbo5P-GalNAc-GlucNAc-Man6P-R <=> UDP + H+ + GlcA-Xyl-Rbo5Px2-GalNAc-GlucNAc-Man6P-R (rxn44156)
- UDPglucuronate + Estradiol <=> UDP + H+ + Glucuronosylestradiol (rxn44223)
- UDPglucuronate + C8-beta-glucuronosyl-bilirubin-IX alpha <=> UDP + Bilirubin-bisglucuronoside (rxn44754)
- UDPglucuronate + GalNAc-GlcA-Gal-Gal-Xyl-Proteins <=> UDP + H+ (rxn44977, EC 2.4.1.226)
- UDPglucuronate + Soyasapogenol E <=> UDP + H+ + soyasapogenol E 3-O-beta-glucuronate (rxn45284)
- UDPglucuronate + 3,9-dihydroxy-urolithin => UDP + H+ + isourolithin A 3-O-glucuronide (rxn45358)
- UDPglucuronate + 3-hydroxy-urolithin => UDP + H+ + urolithin B 3-O-glucuronide (rxn45882)
- UDPglucuronate + Mycophenolate <=> UDP + Mycophenolic acid O-acyl-glucuronide (rxn46064)
- UDPglucuronate + D-glucuronosyl-(4E)-4-methyl-6-(3-methyl-1,4-dioxonaphthalen-2-yl)hex-4-enoate <=> UDP + CPD-21318 (rxn46102)
- UDPglucuronate + Mycophenolate => UDP + H+ + mycophenolic acid phenolic glucuronide (rxn46359)
- UDPglucuronate + alpha-D-GalA-(1->4)-beta-D-GlcA-(1->4)-beta-D-Glc-DolP <=> UDP + H+ + beta-D-GlcA-(1->4)-alpha-D-GalA-(1->4)-beta-D-GlcA-(1->4)-beta-D-Glc-DolP (rxn46620)
- UDPglucuronate + Bilirubin-glucuronoside <=> UDP + Bilirubin-bisglucuronoside (rxn46706)
- UDPglucuronate + 3,8-dihydroxy-urolithin => UDP + H+ + urolithin A 3-O-glucuronide (rxn46802)
- UDPglucuronate + 2-methyl-4-(3-methyl-1,4-dioxonaphthalen-2-yl)butanoate <=> UDP + D-glucuronosyl-2-methyl-4-(3-methyl-1,4-dioxonaphthalen-2-yl)butanoate (rxn47802)
- UDPglucuronate + Soyasapogenol A <=> UDP + H+ + soyasapogenol A 3-O-beta-glucuronate (rxn47913)
- UDPglucuronate + Wogonin <=> UDP + H+ + oroxindin (rxn47969)
- UDPglucuronate + beta-D-GlcA-(1->3)-alpha-D-GalNAc-(1->6)-alpha-D-GalNAc-diphospho-ditrans,octacis-undecaprenol <=> UDP + H+ + beta-D-GlcA-(1->4)-beta-D-GlcA-(1->3)-alpha-D-GalNAc-(1->6)-alpha-D-GalNAc-diphospho-ditrans,octacis-undecaprenol (rxn48142)
- UDPglucuronate + Scutellarein <=> UDP + H+ + 5,6-dihydroxy-2-(4-hydroxyphenyl)-4-oxo-4H-chromen-7-yl beta-D-glucopyranosiduronate (rxn48523)
- UDPglucuronate + N-acetyl-beta-D-glucosaminyl-(1->4)-[hyaluronan](n) <=> UDP + H+ + [hyaluronan](n+1) (rxn48761)
- UDPglucuronate + 3-O-{alpha-D-GlcNAc-[(1->4)-beta-D-GlcA-(1->4)-alpha-D-GlcNAc](n)-(1->4)-beta-D-GlcA-(1->3)-beta-D-Gal-(1->3)-beta-D-Gal-(1->4)-beta-D-Xyl}-L-seryl-[protein] <=> UDP + H+ + 3-O-{[(1->4)-beta-D-GlcA-(1->4)-alpha-D-GlcNAc](n+1)-(1->4)-beta-D-GlcA-(1->3)-beta-D-Gal-(1->3)-beta-D-Gal-(1->4)-beta-D-Xyl}-L-seryl-[protein] (rxn49376)
- UDPglucuronate + RH <=> UDP + Acceptor beta-D-glucuronoside (rxn49384)
- UDPglucuronate + 3-O-(beta-D-GalNAc-(1->4)-beta-D-GlcA-(1->3)-beta-D-Gal-(1->3)-beta-D-Gal-(1->4)-beta-D-Xyl)-L-seryl-[protein] <=> UDP + H+ + 3-O-(beta-D-GlcA-(1->3)-beta-D-GalNAc-(1->4)-beta-D-GlcA-(1->3)-beta-D-Gal-(1->3)-beta-D-Gal-(1->4)-beta-D-Xyl)-L-seryl-[protein] (rxn49546)
- UDPglucuronate + 3-O-(beta-D-galactosyl-(1->3)-beta-D-galactosyl-(1->4)-beta-D-xylosyl)-L-seryl-[protein] <=> UDP + H+ + 3-O-(beta-D-GlcA-(1->3)-beta-D-Gal-(1->3)-beta-D-Gal-(1->4)-beta-D-Xyl)-L-seryl-[protein] (rxn49601)
- H2O + UDPglucuronate => 2 H+ + UMP + 1-Phospho-alpha-D-glucuronate (rxn49892)
- UDPglucuronate + Soyasapogenol A <=> UDP + H+ + soyasapogenol A 3-O-beta-D-glucuronate (rxn50006)
- UDPglucuronate + 3-O-[beta-D-Xyl-(1->4)-Rib-ol-P-Rib-ol-P-3-beta-D-GalNAc-(1->3)-beta-D-GlcNAc-(1->4)-(O-6-P-alpha-D-Man)]-Thr-[protein] <=> UDP + H+ + 3-O-[beta-D-GlcA-(1->3)-beta-D-Xyl-(1->4)-Rib-ol-P-Rib-ol-P-3-beta-D-GalNAc-(1->3)-beta-D-GlcNAc-(1->4)-(O-6-P-alpha-D-Man)]-Thr-[protein] (rxn52359)
- UDPglucuronate + 16alpha-Hydroxyestrone => UDP + H+ + 16alpha-hydroxyestrone 3-O-(beta-D-glucuronate) (rxn53314)
- UDPglucuronate + 16alpha-Hydroxyestrone <=> UDP + H+ + 16alpha-hydroxyestrone 16-O-(beta-D-glucuronate) (rxn53315)
- UDPglucuronate + Estriol => UDP + H+ + 16alpha,17beta-Estriol 3-(beta-D-glucuronide) (rxn53316)
- UDPglucuronate + epitestosterone <=> UDP + H+ + epitestosterone 17-O-(beta-D-glucuronate) (rxn53332)
- UDPglucuronate + 17alpha-Estradiol => UDP + H+ + 17alpha-estradiol 3-O-(beta-D-glucuronate) (rxn53374)
- UDPglucuronate + 17alpha-Estradiol <=> UDP + H+ + 17alpha-estradiol 17-O-(beta-D-glucuronate) (rxn53375)
- UDPglucuronate + 16beta,17beta-estriol <=> UDP + H+ + 16beta,17beta-estriol 3-O-(beta-D-glucuronate) (rxn53376)
- UDPglucuronate + 16beta,17beta-estriol <=> UDP + H+ + 16beta,17beta-estriol 16-O-(beta-D-glucuronate) (rxn53377)
- UDPglucuronate + 16alpha,17alpha-estriol <=> UDP + H+ + 16alpha,17alpha-estriol 17-O-(beta-D-glucuronate) (rxn53380)
- UDPglucuronate + 16alpha,17alpha-estriol <=> UDP + H+ + 16alpha,17alpha-estriol 16-O-(beta-D-glucuronate) (rxn53381)
- UDPglucuronate + 16alpha,17alpha-estriol <=> UDP + H+ + 16alpha,17alpha-estriol 3-O-(beta-D-glucuronate) (rxn53382)
- UDPglucuronate + Chenodiol <=> UDP + chenodeoxycholoyl-24-O-(beta-D-glucuronate) (rxn53385)
- UDPglucuronate + Cholate <=> UDP + choloyl-24-O-(beta-D-glucuronate) (rxn53386)
- UDPglucuronate + Deoxycholate <=> UDP + deoxycholoyl-24-O-(beta-D-glucuronate) (rxn53387)
- UDPglucuronate + Lithocholate <=> UDP + lithocholoyl-24-O-(beta-D-glucuronate) (rxn53388)
- UDPglucuronate + Hyodeoxycholate <=> UDP + hyodeoxycholoyl-24-O-(beta-D-glucuronate) (rxn53389)
- UDPglucuronate + Hyocholate <=> UDP + hyocholoyl-24-O-(beta-D-glucuronate) (rxn53390)
- UDPglucuronate + Hyodeoxycholate <=> UDP + H+ + 6alpha-Glucuronosylhyodeoxycholate (rxn53391)
- UDPglucuronate + Hyocholate <=> UDP + H+ + hyocholate 6-O-(beta-D-glucuronate) (rxn53392)
- UDPglucuronate + Androstanolone <=> UDP + H+ + 5alpha-dihydrotestosterone 17-O-(beta-D-glucuronate) (rxn53400)
- UDPglucuronate + 2-OH-Estradiol <=> UDP + H+ + 2-hydroxy-17beta-estradiol 3-O-(beta-D-glucuronate) (rxn53401)
- UDPglucuronate + Lithocholate <=> UDP + H+ + lithocholoyl-3-O-(beta-D-glucuronate) (rxn53404)
- UDPglucuronate + 2-OH-Estradiol <=> UDP + H+ + 17beta-estradiol 2-O-(beta-D-glucuronate) (rxn53405)
- UDPglucuronate + 4-OH-Estradiol <=> UDP + H+ + 4-hydroxy-17beta-estradiol 3-O-(beta-D-glucuronate) (rxn53406)
- UDPglucuronate + 4-OH-Estradiol <=> UDP + H+ + 17beta-estradiol 4-O-(beta-D-glucuronate) (rxn53407)
- UDPglucuronate + 2-Hydroxyestrone <=> UDP + H+ + 2-hydroxyestrone 3-O-(beta-D-glucuronate) (rxn53409)
- UDPglucuronate + 4-hydroxyestrone <=> UDP + H+ + 4-hydroxyestrone 3-O-(beta-D-glucuronate) (rxn53410)
- UDPglucuronate + 4-hydroxyestrone <=> UDP + H+ + estrone 4-O-(beta-D-glucuronate) (rxn53412)
- UDPglucuronate + 2-methoxyestrone <=> UDP + H+ + 2-Methoxyestrone 3-glucuronide (rxn53413)
- UDPglucuronate + 4-methoxyestrone <=> UDP + H+ + 4-methoxyestrone 3-O-(beta-D-glucuronate) (rxn53414)
- UDPglucuronate + 4-methoxy-17beta-estradiol <=> UDP + H+ + 4-methoxy-17beta-estradiol 3-O-(beta-D-glucuronate) (rxn53416)
- UDPglucuronate + 5alpha-dihydrotestosterone 17-O-(beta-D-glucuronate) <=> UDP + H+ + 5alpha-dihydrotestosterone 17-O-[beta-D-glucuronosyl-(1->2)-glucuronate] (rxn53489)
- UDPglucuronate + 3-O-([beta-D-GalNAc-(1->4)-beta-D-GlcA-(1->3)](n)-beta-D-GalNAc-(1->4)-beta-D-GlcA-(1->3)-beta-D-Gal-(1->3)-beta-D-Gal-(1->4)-beta-D-Xyl)-L-seryl-[protein] <=> UDP + H+ + 3-O-(beta-D-GlcA-(1->3)-[beta-D-GalNAc-(1->4)-beta-D-GlcA-(1->3)](n)-beta-D-GalNAc-(1->4)-beta-D-GlcA-(1->3)-beta-D-Gal-(1->3)-beta-D-Gal-(1->4)-beta-D-Xyl)-L-seryl-[protein] (rxn53805)
- UDPglucuronate + all-trans-4-Hydroxyretinoic acid <=> UDP + H+ + 4-hydroxy-4-O-(beta-D-glucuronide)-all-trans-retinoate (rxn53965)
- UDPglucuronate + all-trans-5,6-Epoxyretinoic acid <=> UDP + all-trans-5,6-epoxyretinoyl-1-O-(beta-D-glucuronate) (rxn53966)
- UDPglucuronate + all-trans-4-Oxoretinoic acid <=> UDP + all-trans-4-oxoretinoate 1-O-(beta-D-glucuronate) (rxn53967)
- UDPglucuronate + Calcitriol <=> UDP + H+ + calcitriol 25-O-(beta-D-glucuronide) (rxn53977)
- UDPglucuronate + Calcidiol <=> UDP + H+ + calcidiol 25-O-(beta-D-glucuronide) (rxn53978)
- UDPglucuronate + Calcidiol <=> UDP + H+ + calcidiol 3-O-(beta-D-glucuronide) (rxn53979)
- UDPglucuronate + an archaeal dolichyl alpha-D-glucosyl phosphate <=> UDP + H+ + an archaeal dolichyl beta-D-glucuronosyl-(1->4)-alpha-D-glucosyl phosphate (rxn54037)
- UDPglucuronate + 3-O-(beta-D-galactosyl-(1->3)-beta-D-galactosyl-(1->4)-beta-D-2-O-phosphoxylosyl)-L-seryl-[protein] <=> UDP + H+ + 3-O-[beta-D-GlcA-(1->3)-beta-D-Gal-(1->3)-beta-D-Gal-(1->4)-beta-D-2-O-P-Xyl]-L-seryl-[protein] (rxn54111)
- UDPglucuronate + Prunetin => UDP + 2 H+ + prunetin-4'-O-beta-D-glucuronide (rxn55493)
- UDPglucuronate + Prunetin => UDP + H+ + prunetin-5-O-beta-D-glucuronide (rxn55499)
- UDPglucuronate + Prunetin => UDP + 2 H+ + prunetin-C(8)-beta-D-glucuronide (rxn55500)
- Alcohol + UDPglucuronate <=> UDP + H+ + Glucuronide (rxn55518)
- UDPglucuronate + Losartan <=> UDP + losartan-1-N-beta-D-glucuronide (rxn55519)
- UDPglucuronate + Losartan <=> UDP + losartan-2-N-beta-D-glucuronide (rxn55520)
- UDPglucuronate + Candesartan <=> UDP + 2 H+ + candesartan-2-N-beta-D-glucuronide (rxn55522)
- UDPglucuronate + zolasartan <=> UDP + H+ + zolarsartan O-beta-D-glucuronoside (rxn55523)
- UDPglucuronate + zolasartan <=> UDP + H+ + zolarsartan-1-N-beta-D-glucuronide (rxn55524)
- UDPglucuronate + zolasartan <=> UDP + H+ + zolarsartan-2-N-beta-D-glucuronide (rxn55525)
- UDPglucuronate + a 1D-myo-inositol-1-phospho-N-[(R)-2-hydroxy-very-long-chain fatty acyl]-(R)-4-hydroxysphingoid base <=> UDP + an alpha-D-glucuronosyl-(1<->6)-1D-myo-inositol-1-phospho-N-[(R)-2-hydroxy-very-long-chain fatty acyl]-(R)-4-hydroxysphingoid base (rxn55896)
- UDPglucuronate + 3-O-{(1->[3)-alpha-D-Xyl-(1->3)-beta-D-GlcA-(1->](n)-4)-beta-D-Xyl-(1->4)-Rib-ol-P-Rib-ol-P-3-beta-D-GalNAc-(1->3)-beta-D-GlcNAc-(1->4)-O-6-P-alpha-D-Man}-L-Thr-[protein] <=> UDP + H+ + 3-O-{beta-D-GlcA-(1->[3)-alpha-D-Xyl-(1->3)-beta-D-GlcA-(1->](n)-4)-beta-D-Xyl-(1->4)-Rib-ol-P-Rib-ol-P-3-beta-D-GalNAc-(1->3)-beta-D-GlcNAc-(1->4)-O-6-P-alpha-D-Man}-L-Thr-[protein] (rxn56426)
- UDPglucuronate + alpha-D-Gal-(1->6)-alpha-D-Man-(1->2)-alpha-D-Man-(1->3)-alpha-D-GalNAc-PP-Und <=> UDP + H+ + beta-D-GlcA-(1->4)-alpha-D-Gal-(1->6)-alpha-D-Man-(1->2)-alpha-D-Man-(1->3)-alpha-D-GalNAc-PP-Und (rxn59099)
- UDPglucuronate + 3-O-acetyl-alpha-L-Fuc-(1->3)-beta-D-Ribf-(1->4)-[alpha-L-Fuc-(1->2)]-beta-D-Gal-(1->3)-alpha-D-GlcNAc-PP-Und <=> UDP + H+ + beta-D-GlcA-(1->4)-3-O-acetyl-alpha-L-Fuc-(1->3)-beta-D-Ribf-(1->4)-[alpha-L-Fuc-(1->2)]-beta-D-Gal-(1->3)-alpha-D-GlcNAc-PP-Und (rxn59485)
- UDPglucuronate + 2-O-Ac-alpha-D-Gal-(1->3)-alpha-L-Fuc-(1->4)-2/3-O-Ac-alpha-L-Fuc-(1->3)-alpha-D-Glc-PP-Und <=> UDP + H+ + beta-D-GlcA-(1->3)-2-O-Ac-alpha-D-Gal-(1->3)-alpha-L-Fuc-(1->4)-3-O-Ac-alpha-L-Fuc-(1->3)-alpha-D-Glc-PP-Und (rxn59831)